Ephrins
Organism: Homo sapiens
Source: Raredon 2019

Ligand -> receptor pairs (+ joins subunits):
- EFNA1 -> EPHA3
- EFNA1 -> EPHA4
- EFNA1 -> EPHA6
- EFNA4 -> EPHA4
- EFNA5 -> EPHA3
- EFNA5 -> EPHA4
- EFNA5 -> EPHB2
- EFNB1 -> EPHB2
- EFNB1 -> EPHB4
- EFNB2 -> EPHA4
- EFNB2 -> EPHB2
- EFNB2 -> EPHB4
- EFNA1 -> EPHA2
- EFNA5 -> EPHA2

Ligand-side genes: EFNA1 (Ephrin-A1); EFNA4 (Ephrin-A4); EFNA5 (Ephrin-A5); EFNB1 (Ephrin-B1); EFNB2 (Ephrin-B2)
Receptor genes: EPHA2 (Ephrin type-A receptor 2); EPHA3 (Ephrin type-A receptor 3); EPHA4 (Ephrin type-A receptor 4); EPHA6 (Ephrin type-A receptor 6); EPHB2 (Ephrin type-B receptor 2); EPHB4 (Ephrin type-B receptor 4)